Increased, serotonin (5-HT) leads to Increased, valve movement
Key event relationship 1327, AOP-Wiki
Upstream event: Increased, serotonin (5-HT)
Downstream event: Increased, valve movement

Part of:
- 5-hydroxytryptamine transporter (5-HTT; SERT) inhibition leading to population decline (AOP 97)
- 5-hydroxytryptamine transporter (5-HTT) inhibition leading to population increase (AOP 195)
- 5-hydroxytryptamine transporter inhibition leading to decreased reproductive success and population decline (AOP 203)
- 5-hydroxytryptamine transporter inhibition leading to increased reproductive success and population increase (AOP 204)